A biochemical reaction

Equation:
dTDP-6-deoxy-beta-L-talose <=> dTDP-L-rhamnose

Compounds:
- dTDP-6-deoxy-beta-L-talose (C03187, C16H26N2O15P2)
- dTDP-L-rhamnose (C03319, C16H26N2O15P2)

Substrate-product pairs:
- dTDP-6-deoxy-beta-L-talose / dTDP-L-rhamnose (RC00289)

Pathways:
- Polyketide sugar unit biosynthesis (map00523)
- Biosynthesis of secondary metabolites (map01110)
- Biosynthesis of nucleotide sugars (map01250)

The reaction described above: dTDP-6-deoxy-beta-L-talose 4-epimerase
KEGG reaction R10279

Enzymes:
- dTDP-L-rhamnose 4-epimerase (EC 5.1.3.25)

Orthologs:
- dTDP-L-rhamnose 4-epimerase (wbiB, K17947)

Cross-references:
- RHEA: 34454
